GRP: pathway-derived functional interactions
Reactome functional interaction network. Organism: Homo sapiens.

- GRP acts on [activation] GCG.
- GRP is acted on by [catalysis, shared input] CYSLTR1, CYSLTR2.
- GRP is functionally linked, without direction, to [same complex, same reaction, shared input] GNB1.
- GRP is functionally linked, without direction, to [same complex, shared input] GNA11, GNA14, GNA15, GNAQ, GNG2, GRPR, NMBR.
- GRP is functionally linked, without direction, to [same reaction] FFAR1, FFAR4, GNAT3, GNB3, GNG13, GPR119, LEP.